Protein ubiquitination in Aspergillus clavatus (strain ATCC 1007 / CBS 513.65 / DSM 816 / NCTC 3887 / NRRL 1 / QM 1276 / 107)

Class: Protein modification

Member: Probable E3 ubiquitin-protein ligase hulA, gene hulA, UniProt A1CQG2, EC 2.3.2.26
  S-ubiquitinyl-[E2 ubiquitin-conjugating enzyme]-L-cysteine + [acceptor protein]-L-lysine = [E2 ubiquitin-conjugating enzyme]-L-cysteine + N(6)-ubiquitinyl-[acceptor protein]-L-lysine.
  Location: Cytoplasm
  Function: E3 ubiquitin-protein ligase which accepts ubiquitin from an E2 ubiquitin-conjugating enzyme in the form of a thioester and then directly transfers the ubiquitin to targeted substrates. Probably involved in the regulatory network controlling carbon source utilization.
Member: Probable E3 ubiquitin ligase complex SCF subunit sconB, gene sconB, UniProt A1C7E4
  Function: Component of the SCF(sconB) E3 ubiquitin ligase complex involved in the regulation of sulfur metabolite repression, probably by mediating the inactivation or degradation of the metR transcription factor.
Member: E3 ubiquitin ligase complex SCF subunit sconC, gene sconC, UniProt A1C9U5
  Function: Essential component of the SCF (SKP1-CUL1-F-box protein) E3 ubiquitin ligase complexes, which mediate the ubiquitination and subsequent proteasomal degradation of target proteins. Controls sulfur metabolite repression, probably by mediating the inactivation or degradation of the metR transcription factor (By similarity).
